MNXR169650: glycine N-acyltransferase

Reaction: (9Z)-octadecenoyl-CoA + glycine = H(+) + N-(9Z-octadecenoyl)glycine + CoA
Mass and charge balanced.
Compounds:
- (9Z)-octadecenoyl-CoA (MNXM1364155; chebi:57387), C39H64N7O17P3S, charge -4, SMILES CCCCCCCC/C=C\CCCCCCCC(=O)SCCNC(=O)CCNC(=O)[C@H](O)C(C)(C)COP(=O)([O-])OP(=O)([O-])OC[C@H]1O[C@@H](N2C=NC3=C2N=CN=C3N)[C@H](O)[C@@H]1OP(=O)([O-])[O-]
- glycine (MNXM29; chebi:57305), C2H5NO2, charge 0, SMILES [NH3+]CC(=O)[O-]
- H(+) (MNXM1; mnx:PROTON), H, charge 1, SMILES [H+]
- N-(9Z-octadecenoyl)glycine (MNXM65473; chebi:133992), C20H36NO3, charge -1, SMILES CCCCCCCC/C=C\CCCCCCCC(=O)NCC(=O)[O-]
- CoA (MNXM727276; chebi:57287), C21H32N7O16P3S, charge -4, SMILES CC(C)(COP(=O)([O-])OP(=O)([O-])OC[C@H]1O[C@@H](N2C=NC3=C2N=CN=C3N)[C@H](O)[C@@H]1OP(=O)([O-])[O-])[C@@H](O)C(=O)NCCC(=O)NCCS
EC numbers: 2.3.1.13 (glycine N-acyltransferase)

The same reaction in each source database:
- Rhea 51272: (9Z)-octadecenoyl-CoA + glycine = N-(9Z-octadecenoyl)glycine + CoA + H(+)
- SABIO-RK 14874: Glycine + Oleoyl-CoA = Coenzyme A + N-Oleoyl glycine
